M50354
Mus musculus, Comparative Toxicogenomics Database, MeSH C506997

M50354 results in increased degradation of protein:
- Ahr (PMID 18179178)

Interactions in context:
- M50354 binds to and results in increased activity of AHR protein (PMID 18179178)
- [M50354 binds to and results in increased activity of AHR protein] which results in increased activity of CYP1A1 protein (PMID 18179178)
- M50354 inhibits the reaction [2-azido-3-iodo-7,8-dibromodibenzo-1,4-dioxin binds to AHR protein] (PMID 18179178)
